ABTB1 substrate-adaptor activity in NLRP3 degradation (Human)
Organism: Homo sapiens
Type: Gene Ontology causal activity model

Activities in causal order:
1. ubiquitin ligase complex scaffold activity, enabled by CUL3 [PMID 15601839]
   input: ABTB1 [PMID 22808041]
   occurs in: cytoplasm [PMID 28395323]
   part of: proteasome-mediated ubiquitin-dependent protein catabolic process [PMID 15601839]
   directly positively regulates (+) step 2 (ABTB1 ubiquitin-like ligase-substrate adaptor activity) [PMID 15601839]
2. ubiquitin-like ligase-substrate adaptor activity, enabled by ABTB1 [PMID 18429817]
   input: NLRP3 [PMID 36936774]
   occurs in: cytoplasm [PMID 11494141]
   part of: proteasome-mediated ubiquitin-dependent protein catabolic process [PMID 18429817]
   indirectly negatively regulates (-) step 3 (NLRP3 molecular condensate scaffold activity) [PMID 18429817]
3. molecular condensate scaffold activity, enabled by NLRP3 [PMID 35114687]
   occurs in: cytoplasm [PMID 34512673]
   part of: NLRP3 inflammasome complex assembly [PMID 17483456]

Gene products: ABTB1, CUL3, NLRP3